# Obexelimab Drug Metabolism (SMP0129662)

Organism: Homo sapiens
Category: Metabolic

## Compounds and other labels in the diagram
Amino acids; Protein